# asparagine synthase (glutamine-hydrolysing)
KEGG ortholog K01953
Symbol: asnB, ASNS
EC: 6.3.5.4

[Reactions catalysed]
* ATP + L-Aspartate + L-Glutamine + H2O <=> AMP + Diphosphate + L-Asparagine + L-Glutamate (R00578)

[Pathways]
* Alanine, aspartate and glutamate metabolism (map00250)
* Metabolic pathways (map01100)
* Biosynthesis of secondary metabolites (map01110)
* Biosynthesis of amino acids (map01230)

[Diseases]
* Asparagine synthetase deficiency (H01386)

[Functional classification]
* KEGG Orthology (KO) > Brite Hierarchies > Protein families: metabolism > Peptidases and inhibitors
* Enzymes > 6. Ligases > 6.3  Forming carbon-nitrogen bonds > 6.3.5  Carbon-nitrogen ligases with glutamine as amido-N-donor > 6.3.5.4  asparagine synthase (glutamine-hydrolysing)
* Peptidases and inhibitors > Cysteine peptidases > Family C44

[Genes in model organisms]
* Homo sapiens (human): ASNS
* Mus musculus (house mouse): Asns
* Drosophila melanogaster (fruit fly): AsnS
* Caenorhabditis elegans (nematode): asns-1, asns-2
* Saccharomyces cerevisiae (budding yeast): ASN2, ASN1
* Arabidopsis thaliana (thale cress): ASN1, ASN3, ASN2
* Escherichia coli K-12 MG1655: asnB
* Bacillus subtilis subsp. subtilis 168: asnO, asnB, asnH
* Rattus norvegicus (rat): Asns
* Danio rerio (zebrafish): asns
* Schizosaccharomyces pombe (fission yeast): asn1
* Oryza sativa japonica (Japanese rice): 4332506, 4340706
* Mycobacterium tuberculosis H37Rv: asnB
* Pseudomonas aeruginosa PAO1: phzH, PA2084, PA3459

[Cross-references]
* COG: COG0367
* GO: 0004066

[References]
* Andrulis IL et al. Isolation of human cDNAs for asparagine synthetase and expression in Jensen rat sarcoma cells. Mol Cell Biol 7:2435-43 (1987) PMID:2886907
* Larsen TM et al. Three-dimensional structure of Escherichia coli asparagine synthetase B: a short journey from substrate to product. Biochemistry 38:16146-57 (1999) doi:10.1021/bi9915768
